Organism: Homo sapiens
Source: DisGeNet, disease

Members (5):
1. CDKN2A, EED, FOXR2, NF1, SUZ12

Category: Peripheral Nerve Sheath Neoplasm